# Alpha-dystrobrevin-ZO-1-actin complex

Organism: Homo sapiens
Source: CORUM
Cell line: MDCK cells, HT29 cells, epithelium
Purification: anti bait coimmunoprecipitation
Reference: PMID 15834686

The TJ- protein ZO-1 and actin were demonstrated in immunoprecipitates of alpha-DB from MDCK I and HT 29 cell lines. These findings suggest that alpha-DB is specifically associated with the reorganizing TJ. Since the authors did not actin, we used isoform ACTB.

Subunits (3):
- ACTB (actin beta): Actin, cytoplasmic 1
- DTNA (dystrobrevin alpha): Dystrobrevin alpha
- TJP1 (tight junction protein 1): Tight junction protein ZO-1

Functions: cell-cell junction assembly; cell junction
